benzoylanthranilate biosynthesis (MetaCyc pathway)

1 reaction in ModelSEED biochemistry, ordered through shared intermediates.

1. Anthranilate + Benzoyl-CoA <=> CoA + N-Benzoylanthranilate
  Benzoyl-CoA:anthranilate N-benzoyltransferase, rxn01774; EC 2.3.1.144

Classes: Aromatic Compound Biosynthesis